ModelSEED model template for archaea, version 6. Each reaction is followed by the functional roles that bring it into a model.

H+ + Malonyl-CoA => CO2 + Acetyl-CoA (rxn00174; conditional)
Acetyl-CoA + Malonate <=> Acetate + Malonyl-CoA (rxn00534; conditional)
Acetate + Acetoacetyl-CoA => Acetyl-CoA + Acetoacetate (rxn00990; conditional)
  requires: (Acetyl-CoA:acetoacetyl-CoA transferase, alpha subunit (EC 2.8.3.8) AND Acetyl-CoA:acetoacetyl-CoA transferase, beta subunit (EC 2.8.3.8)) OR (Butyrate-acetoacetate CoA-transferase subunit B (EC 2.8.3.9) AND Butyrate-acetoacetate CoA-transferase subunit A (EC 2.8.3.9)) OR (Acyl-CoA:acetate CoA-transferase, alpha subunit (EC 2.8.3.8) AND Acyl-CoA:acetate CoA-transferase, beta subunit (EC 2.8.3.8))
H+ + Acetoacetate => CO2 + Acetone (rxn00995; conditional)
  requires: Acetoacetate decarboxylase (EC 4.1.1.4)
NADPH + H+ + Acetone => NADP + 2-Propanol (rxn01130; conditional)
  requires: isopropanol dehydrogenase (NADP+) (EC 1.1.1.80)
ATP + CoA + Succinate <=> ADP + Phosphate + Succinyl-CoA (rxn00285; conditional)
  requires: Succinyl-CoA ligase [ADP-forming] alpha chain (EC 6.2.1.5) AND Succinyl-CoA ligase [ADP-forming] beta chain (EC 6.2.1.5)
CoA + Succinate + GTP => Phosphate + GDP + Succinyl-CoA (rxn00306; conditional)
  requires: Succinyl-CoA ligase [GDP-forming] beta chain (EC 6.2.1.4) AND Succinyl-CoA ligase [GDP-forming] alpha chain (EC 6.2.1.4)
Methylisocitrate <=> Pyruvate + Succinate (rxn00289; conditional)
  requires: Methylisocitrate lyase (EC 4.1.3.30)
Pyruvate + Malonyl-CoA <=> Acetyl-CoA + Oxaloacetate (rxn00258; conditional)
  requires: Methylmalonyl-CoA:Pyruvate transcarboxylase 12S subunit (EC 2.1.3.1) AND Methylmalonyl-CoA:Pyruvate transcarboxylase 5S subunit (EC 2.1.3.1)
H2O + Oxaloacetate + Propionyl-CoA => CoA + H+ + 2-Methylcitrate (rxn00679; conditional)
  requires: 2-methylcitrate synthase (EC 2.3.3.5)
Phosphate + Propionyl-CoA <=> CoA + Propionyl phosphate (rxn00670; conditional)
  requires: Phosphate acetyltransferase (EC 2.3.1.8) OR Phosphate propanoyltransferase (EC 2.3.1.222)
ATP + Propionate <=> ADP + Propionyl phosphate (rxn00985; conditional)
  requires: Propionate kinase (EC 2.7.2.15) OR Propionate kinase, propanediol utilization (EC 2.7.2.1)
H+ + D-methylmalonyl-CoA => CO2 + Propionyl-CoA (rxn00672; conditional)
  requires: Methylmalonyl-CoA decarboxylase, beta chain (EC 4.1.1.41) AND Methylmalonyl-CoA decarboxylase, alpha chain (EC 4.1.1.41) AND Methylmalonyl-CoA decarboxylase (EC 4.1.1.41)
ATP + CoA + Propionate => ADP + Phosphate + Propionyl-CoA (rxn00669; conditional)
  requires: (Acetyl-coenzyme A synthetase (EC 6.2.1.1) AND Propionate--CoA ligase (EC 6.2.1.17)) OR Propionate--CoA ligase (EC 6.2.1.17) OR Acetyl-CoA synthetase (ADP-forming) alpha chain (EC 6.2.1.13) OR Acetyl-CoA synthetase (ADP-forming) beta chain (EC 6.2.1.13)
Pyruvate + D-methylmalonyl-CoA <=> Oxaloacetate + Propionyl-CoA (rxn00678; conditional)
  requires: Methylmalonyl-CoA:Pyruvate transcarboxylase 12S subunit (EC 2.1.3.1) OR Methylmalonyl-CoA:Pyruvate transcarboxylase 5S subunit (EC 2.1.3.1)
Propionate + Lactoyl-CoA <=> H+ + Propionyl-CoA + L-Lactate (rxn01056; conditional)
CoA + 2-Oxobutyrate <=> Formate + Propionyl-CoA (rxn04794; conditional)
  requires: 2-ketobutyrate formate-lyase (EC 2.3.1.-)
NAD + CoA + Propanal <=> NADH + H+ + Propionyl-CoA (rxn09944; conditional)
  requires: CoA-acylating propionaldehyde dehydrogenase
CoA + Propionyladenylate => AMP + H+ + Propionyl-CoA (rxn00675; conditional)
  requires: Acetyl-coenzyme A synthetase (EC 6.2.1.1) OR Acetyl-CoA synthetase (EC 6.2.1.1)
H2O + 1-Aminocyclopropane-1-carboxylate <=> NH3 + 2-Oxobutyrate (rxn00738; conditional)
CoA + 2-Oxobutyrate + 2 Oxidizedferredoxin => CO2 + H+ + Propionyl-CoA + 2 Reducedferredoxin (rxn14178; conditional)
  requires: Pyruvate-flavodoxin oxidoreductase (EC 1.2.7.-) OR (Pyruvate:ferredoxin oxidoreductase, beta subunit (EC 1.2.7.1) AND Pyruvate:ferredoxin oxidoreductase, gamma subunit (EC 1.2.7.1) AND Pyruvate:ferredoxin oxidoreductase, delta subunit (EC 1.2.7.1) AND Pyruvate:ferredoxin oxidoreductase, alpha subunit (EC 1.2.7.1))
NAD + 2-Hydroxybutyrate <=> NADH + H+ + 2-Oxobutyrate (rxn00741; conditional)
Glycerone-phosphate => Phosphate + 2-Oxopropanal (rxn00748; conditional)
  requires: Methylglyoxal synthase (EC 4.2.3.3)
NADPH + H+ + 2-Oxopropanal <=> NADP + Acetol (rxn01832; gapfilling)
  requires: NADH-dependent butanol dehydrogenase A (EC 1.1.1.-) AND NADPH-dependent broad range aldehyde dehydrogenase YqhD
ATP + Propionate => PPi + Propionyladenylate (rxn00986; conditional)
  requires: Acetyl-coenzyme A synthetase (EC 6.2.1.1)
NAD + 1,2-Propanediol <=> NADH + H+ + L-Lactaldehyde (rxn01615; conditional)
  requires: Lactaldehyde reductase (EC 1.1.1.77)
1,2-Propanediol => H2O + Propanal (rxn01709; conditional)
  requires: Propanediol dehydratase large subunit (EC 4.2.1.28) OR Propanediol dehydratase small subunit (EC 4.2.1.28) OR Propanediol dehydratase medium subunit (EC 4.2.1.28)
NADH + H+ + Propanal <=> NAD + Optal (rxn01710; conditional)
  requires: Alcohol dehydrogenase (EC 1.1.1.1) AND Propanol dehydrogenase [NAD+]
H2O + D-methylmalonyl-CoA => CoA + H+ + Methylmalonate (rxn01995; conditional)
Lactoyl-CoA <=> H2O + Acrylyl-CoA (rxn02123; conditional)
beta-Alanyl-CoA <=> NH3 + Acrylyl-CoA (rxn02182; conditional)
3-Hydroxypropanoyl-CoA <=> H2O + Acrylyl-CoA (rxn02181; conditional)
  requires: 3-hydroxypropionyl-CoA dehydratase (EC 4.2.1.116)
NAD + CoA + 3-Oxo-2-methylpropanoate <=> NADH + H+ + L-methylmalonyl-CoA (rxn02424; conditional)
2-Methylcitrate <=> H2O + cis-2-Methylaconitate (rxn03060; conditional)
  requires: 2-methylcitrate dehydratase (EC 4.2.1.79) OR 2-methylcitrate dehydratase FeS dependent (EC 4.2.1.79)
Methylisocitrate <=> H2O + cis-2-Methylaconitate (rxn03061; conditional)
  requires: 2-methylisocitrate dehydratase (EC 4.2.1.99)
NADPH + H+ + 3-Oxopropionyl-CoA <=> NADP + 3-Hydroxypropanoyl-CoA (rxn03368; gapfilling)
CoA + 2 H+ + Hydracrylic acid <=> H2O + 3-Hydroxypropanoyl-CoA (rxn02261; conditional)
NAD + Hydracrylic acid <=> NADH + H+ + 3-Oxopropanoate (rxn01174; conditional)
NAD + CoA + 3-Oxopropanoate <=> NADH + CO2 + Acetyl-CoA (rxn00501; conditional)
  requires: Methylmalonate-semialdehyde dehydrogenase [inositol] (EC 1.2.1.27) OR Methylmalonate-semialdehyde dehydrogenase (EC 1.2.1.27)
NADP + CoA + 3-Oxopropanoate <=> NADPH + CO2 + Acetyl-CoA (rxn00502; conditional)
NADP + CoA + 3-Oxopropanoate <=> NADPH + H+ + Malonyl-CoA (rxn00532; conditional)
  requires: malonyl CoA reductase (malonate semialdehyde-forming) (EC 1.2.1.75) OR 3-hydroxypropionate dehydrogenase (NADP+) (EC 1.1.1.298)
L-Alanine + 3-Oxopropanoate <=> Pyruvate + beta-Alanine (rxn00656; conditional)
  requires: Omega-amino acid--pyruvate aminotransferase (EC 2.6.1.18)
2-Oxoglutarate + beta-Alanine <=> L-Glutamate + 3-Oxopropanoate (rxn00657; conditional)
3-Oxopropanoate <=> H2O + Propynoate (rxn01177; conditional)

These steps belong to the pathway Propanoate metabolism.